Organism: Aeromonas hydrophila subsp. hydrophila (strain ATCC 7966 / DSM 30187 / BCRC 13018 / CCUG 14551 / JCM 1027 / KCTC 2358 / NCIMB 9240 / NCTC 8049)

Member: Thymidylate synthase, gene thyA (AHA_0675), UniProt A0KG32, EC 2.1.1.45
  dUMP + (6R)-5,10-methylene-5,6,7,8-tetrahydrofolate = 7,8-dihydrofolate + dTMP [RHEA:12104]
  Location: Cytoplasm
  Function: Catalyzes the reductive methylation of 2'-deoxyuridine-5'-monophosphate (dUMP) to 2'-deoxythymidine-5'-monophosphate (dTMP) while utilizing 5,10-methylenetetrahydrofolate (mTHF) as the methyl donor and reductant in the reaction, yielding dihydrofolate (DHF) as a by-product. This enzymatic reaction provides an intracellular de novo source of dTMP, an essential precursor for DNA biosynthesis.
  Evidence for the pathway: by sequence model

Pathway: dTTP biosynthesis (pyrimidine metabolism) in Aeromonas hydrophila subsp. hydrophila (strain ATCC 7966 / DSM 30187 / BCRC 13018 / CCUG 14551 / JCM 1027 / KCTC 2358 / NCIMB 9240 / NCTC 8049).
